Organism: Homo sapiens

Steps:

Step 1. Down Regulation of Emi1 through Phosphorylation of Emi1
During the early stages of mitosis, Cdc2 and PLK1 cooperate to phosphorylate Emi1 and this modification induces Emi1 degradation through a Skp1-Cullin1 F-box protein (SCF) ubiquitin ligase-mediated proteolysis. Degradation of Emi1 permits activation of anaphase promoting complex and thereby the onset of anaphase.
Inputs: FBXO5 + ATP
Outputs: p-FBXO5 + ADP
Compartment: nucleoplasm
Enzyme or catalyst: p-T210-PLK1, protein serine/threonine kinase activity (EC 2.7.11.-)
Where:
  p-FBXO5: with phosphorylated residue
  p-T210-PLK1: with O-phospho-L-threonine at 210
References, PMID: 15148369, 15469984
Follows, from another pathway: Cytosolic PLK1 translocates to the nucleus

Participating genes (2): FBXO5, PLK1

Name of the pathway: Mitotic Metaphase/Anaphase Transition
Reactome R-HSA-68881; GO: metaphase/anaphase transition of mitotic cell cycle (GO:0007091)

Part of: Mitotic Metaphase and Anaphase

The metaphase to anaphase transition during mitosis is triggered by the destruction of mitotic cyclins.